Pathway figure: Overview of the fatty acid biosynthesis pathway in animals showing the predicted functional roles of Ae
Paper: Deficiencies in acetyl-CoA carboxylase and fatty acid synthase 1 differentially affect eggshell formation and blood meal digestion in Aedes aegypti. Amy Alabaster, et al. Insect Biochem Mol Biol. ;41(12):946-955. PMC3210400, Figure 1
Text mining of the figure suggests these Homo sapiens genes: PDHB, PDHA2, PDHA1, PDHX, DLD, DLAT

Caption: Overview of the fatty acid biosynthesis pathway in animals showing the predicted functional roles of Ae. aegypti acetyl-CoA carboxylase (ACC) of and fatty acid synthase 1 (FAS1). Hexose sugars from nectar meals, and ketogenic amino acids from blood meals, are converted into the fatty acid substrate acetyl-CoA, which is used to synthesize malonyl-CoA, the precursor to palmitate. RNAi-mediated knock down of ACC and FAS1 expression should result in altered levels of the acetyl-CoA and malonyl-CoA, both of which are regulators of other metabolic and signaling pathways.
